Quabodepistat (USAN/INN)
KEGG drug D13037

[Properties]
Formula: C21H20ClF3N2O4
Exact mass: 456.1064
Mol weight: 456.84

[Efficacy]
Antibacterial (tuberculostatic), Arabinan synthesis inhibitor

[Targets]
dprE1

[Classification]
Antimicrobials > Antibacterials > Cell wall biosynthesis inhibitor, other > Other peptidoglycan biosynthesis inhibitor

[Comment]
Treatment of tuberculosis

[Cross-references]
CAS: 1883747-71-4
PubChem: 505917310
